Reaction: henicosanoic acid + ATP + CoA = diphosphate + H(+) + AMP + Heneicosanoyl Coenzyme A
Mass and charge balanced.
Compounds:
- henicosanoic acid (MNXM1106854; chebi:39248), C21H42O2, charge 0, SMILES CCCCCCCCCCCCCCCCCCCCC(=O)O
- ATP (MNXM3; chebi:30616), C10H12N5O13P3, charge -4, SMILES NC1=NC=NC2=C1N=CN2[C@@H]1O[C@H](COP(=O)([O-])OP(=O)([O-])OP(=O)([O-])[O-])[C@@H](O)[C@H]1O
- CoA (MNXM727276; chebi:57287), C21H32N7O16P3S, charge -4, SMILES CC(C)(COP(=O)([O-])OP(=O)([O-])OC[C@H]1O[C@@H](N2C=NC3=C2N=CN=C3N)[C@H](O)[C@@H]1OP(=O)([O-])[O-])[C@@H](O)C(=O)NCCC(=O)NCCS
- diphosphate (MNXM11; chebi:33019), HO7P2, charge -3, SMILES [H]OP(=O)([O-])OP(=O)([O-])[O-]
- H(+) (MNXM1; mnx:PROTON), H, charge 1, SMILES [H+]
- AMP (MNXM728294; chebi:456215), C10H12N5O7P, charge -2, SMILES NC1=NC=NC2=C1N=CN2[C@@H]1O[C@H](COP(=O)([O-])[O-])[C@@H](O)[C@H]1O
- Heneicosanoyl Coenzyme A (MNXM744581; biggM:M02052), C42H72N7O17P3S, charge -4, SMILES CCCCCCCCCCCCCCCCCCCCC(=O)SCCNC(=O)CCNC(=O)C(O)C(C)(C)COP(=O)([O-])OP(=O)([O-])OCC1OC(N2C=NC3=C2N=CN=C3N)C(O)C1OP(=O)([O-])[O-]

The same reaction in each source database:
- BiGG: AMP C10H12N5O7P + Diphosphate + Heneicosanoyl Coenzyme A = ATP C10H12N5O13P3 + Coenzyme A + Heneicosanoic Acid
- BiGG: AMP C10H12N5O7P + Diphosphate + Heneicosanoyl Coenzyme A = Coenzyme A + ATP C10H12N5O13P3 + Heneicosanoic Acid
- VMH: ATP + Coenzyme A + Heneicosanoic acid => AMP + Diphosphate + Heneicosanoyl Coenzyme A

Names: Long-Chain-Fatty-Acid Coenzyme A Ligase

Source identifiers: BiGG HMR_0309, BiGG HMR_2972, VMH HMR_0309, VMH HMR_2972
MetaNetX MNXR158306
